# MSR1, macrophage scavenger receptor 1 (Homo sapiens)

Lipid-related gene in the LIPID MAPS Proteome Database (LMP002040). Gene ID 4481. UniProt P21757.

Synonyms: CD204; SCARA1; SR-A; SRA; phSR1; phSR2
Alternate names: macrophage scavenger receptor types I and II; scavenger receptor class A member 1; scavenger receptor class A, member 1; macrophage scavenger receptor type III; macrophage acetylated LDL receptor I and II
Map Location: 8p22
Summary: This gene encodes the class A macrophage scavenger receptors, which include three different types (1, 2, 3) generated by alternative splicing of this gene. These receptors or isoforms are macrophage-specific trimeric integral membrane glycoproteins and have been implicated in many macrophage-associated physiological and pathological processes including atherosclerosis, Alzheimer's disease, and host defense. The isoforms type 1 and type 2 are functional receptors and are able to mediate the endocytosis of modified low density lipoproteins (LDLs). The isoform type 3 does not internalize modified LDL (acetyl-LDL) despite having the domain shown to mediate this function in the types 1 and 2 isoforms. It has an altered intracellular processing and is trapped within the endoplasmic reticulum, making it unable to perform endocytosis. The isoform type 3 can inhibit the function of isoforms type 1 and type 2 when co-expressed, indicating a dominant negative effect and suggesting a mechanism for regulation of scavenger receptor activity in macrophages. [provided by RefSeq, Jul 2008]
Disease: Barrett esophagus (BE) [MIM
Disease: Prostate cancer (PC) [MIM
Function: Membrane glycoproteins implicated in the pathologic deposition of cholesterol in arterial walls during atherogenesis. Two types of receptor subunits exist. These receptors mediate the endocytosis of a diverse group of macromolecules, including modified low density lipoproteins (LDL). Isoform III does not internalize acetylated LDL.
Similarity: Contains 1 collagen-like domain.
Similarity: Contains 1 SRCR domain. {ECO
Subcellular Location: Membrane; Single-pass type II membrane protein.
Subunit: Homotrimer.
Tissue Specificity: Isoform I, isoform II and isoform III are expressed in monocyte-derived macrophages.
KEGG pathways: Phagosome
Reactome pathways: Binding and Uptake of Ligands by Scavenger Receptors; Scavenging by Class A Receptors
GO function: low-density lipoprotein particle binding (ISS); scavenger receptor activity (TAS)
GO process: cholesterol transport (ISS); lipoprotein transport (IEA); plasma lipoprotein particle clearance (ISS); positive regulation of cholesterol storage (ISS); positive regulation of macrophage derived foam cell differentiation (ISS); receptor-mediated endocytosis (TAS)
GO component: collagen trimer (IEA); cytosol (IEA); endocytic vesicle membrane (TAS); integral component of plasma membrane (TAS); low-density lipoprotein particle (IEA); plasma membrane (TAS)
Domains: Collagen triple helix repeat; Macrophage scavenger receptor; SRCR domain; SRCR-like domain